# The Cytokine Expression and Secretion Mediator and V-type ATPase regulator, TMEM9 (TMEM9) Family (TC 8.A.123)

Transporter Classification Database family. Class 8: Accessory Factors Involved in Transport; subclass 8.A: Auxiliary transport proteins. 8 transport systems.

8.A.123.1.1  TMEM9 of 183 aas and 2 TMSs, one N-terminal and one closer to the C-terminus. It is involved in cytokine intracellular transport and secretion (Wei et al. 2018). TMEM9 binds to and facilitates assembly of the vacuolar-ATPase (v-ATPase), the vacuolar proton pump, resulting in enhanced vesicular acidification and trafficking (Jung et al. 2018).
  Example: TMEM9 of Homo sapiens
  Protein: TMEM9 (Q9P0T7) - Proton-transporting V-type ATPase complex assembly regulator TMEM9 - Homo sapiens (Human)

8.A.123.1.2  TMEM9 of 227 aas and 2 TMSs.
  Example: TMEM9 of Drosophila melanogaster
  Protein: Q8SXE9 - Drosophila melanogaster

8.A.123.1.3  TMEM9 of 261 aas and 3 TMSs.
  Example: TMEM9 of Caenorhabditis elegans
  Protein: CCD72324 - Caenorhabditis elegans

8.A.123.1.4  TMEM9B of 165 aas and 2 TMSs.
  Example: TMEM9B of Amphimedon queenslandica
  Protein: XP_003388202.1 - Amphimedon queenslandica

8.A.123.1.5  TMEM9 of 182 aas and 2 TMSs.
  Example: TMEM9 of Capsaspora owczarzaki
  Protein: XP_004348247.1 - Capsaspora owczarzaki

8.A.123.1.6  Uncharacterized protein of 390 aas and 3 TMSs, one N-terminal, and two nearer the C-terminus.
  Example: UP of Monosiga brevicollis
  Protein: XP_001747355.1 - Monosiga brevicollis

8.A.123.1.7  
  Protein: TMEM9B (Q9NQ34) - Transmembrane protein 9B - Homo sapiens (Human)

8.A.123.2.1  Uncharacterized protein of 181 aas and 1 N-terminal TMS.
  Example: UP of Lachnospiraceae bacterium P6A3
  Protein: WP_031585819.1 - Lachnospiraceae bacterium P6A3